Curated chemical-gene interactions, Comparative Toxicogenomics Database
Organism: Mus musculus

The compound results in decreased expression of mRNA:
- A1bg, AB124611, Abcc1, Abcc5, Abhd10, Abhd18, Abtb1, Ackr4, Acmsd, Adamdec1, Adamts6, Aen, Agrn, Aifm3, Akr1d1, Alpk1, Ank2, Ankra2, Ankrd33b, Aox3, Apaf1, Apcs, Apoa4, Apom, Arb2a, Arhgap29, Arl10, Arrdc2, Asap3, Asxl1, Atp1b1, Atp6v1d, Atp6v1f, B3galt1, Bbc3, Bcas3, Bcat2, Bend6, C1qtnf12, C1s1, C2cd3, C9, Cabcoco1, Cabin1, Camk1d, Camk2d, Ca1, Ca5b, Ca9, Carmil1, Casd1, Casp7, Cavin2, Cbx7, Ccdc152, Ccdc191, Ccnc, Cd209b, Cd3d, Cd59b, Cdc123, Cdca4, Cela2a, Celf2, Cep350, Cep85, Cep85l, Ces3b, Cfap20, Chd6, Chd7, Chd9, Ciart, Ckmt1, Clec2h, Cnot2, Cnpy3, Cobl, Coq6, Cphx1, Crybb3, Csnk1g1, Ctbs, Ctnnbip1, Ctsg, Cul7, Cux2, Cxcl1, Cxcr6, Cyp2a12, Cyp2b13, Cyp2c67, Cyp2c69, Cyp2c70, Cyp2d12, Cyp2d40, Cyp3a16, Cyp3a41b, Cyp3a44, Cyp3a59, Cyp4f14, Cyth1, Dbt, Dcaf10, Ddit4, Ddx6, Dennd2d, Dera, Dip2a, Dll1, Dock10, Dph5, Dqx1, Dsg1c, Dtx4, Dxo, Ei24, Elf2, Enho, Eno3, Enpp2, Enpp6, Epn2, Ercc2, Esr1, Etnppl, Exoc3l2, Extl1, Fabp7, Fam53b, Fancc, Fastkd5, Fgd3, Fis1, Fmo3, Fnbp1, Fndc4, Folr2, Foxk2, Foxn3, Frs2, Ftsj1, Fuz, Galnt1, Galnt6, Gas6, Gata6, Gcnt4, Glipr1, Gna14 (PMID 35832492)
- Gorasp1, Got1, Gpld1, Grap, Tamalin, Gse1, Gtf2a1, Gtf2a2, Gtf2h4, Gtf2ird2, Hace1, Herc3, Hgfac, Hscb, Hsd11b1, Hsd3b3, Hvcn1, Ifi203, Ifi204, Ifit1, Ifitm3, Ifitm7, Ift43, Ift52, Igfals, Igfbp5, Igsf8, Ikbip, Ikzf2, Il16, Il1r1, Il1rl2, Imp4, Inafm2, Incenp, Ints6, Iqsec1, Irf2, Irf2bp2, Isyna1, Itgal, Itih4, Itpr1, Jaml, Jdp2, Kank2, Kat2b, Kazn, Kcnc3, Kcnk5, Kcnk6, Kcnn2, Kdm2a, Kdm2b, Kdm4c, Kif11, Kif15, Kif16b, Klf7, Klhdc2, Klhdc3, Klrd1, Klrk1, Kmt2a, Ksr1, Lama3, Lars2, Lcmt1, Leap2, Lemd3, Lhx2, Lifr, Limch1, Llgl2, Lmod3, Lpin1, Lrch3, Lrrc56, Lsamp, Ly6a, Man2c1, Mansc1, Map2k6, Mapre2, Mbd4, Mbtd1, Mcm8, Mcoln1, Med23, Med24, Meis2, Mfhas1, Micall2, Mis18a, Mkx, Moxd1, Pals2, Mri1, Irag1, Msh2, Msh3, Mta3, Mtcp1, Mterf1a, Mterf3, Mtmr4, Mug1, Mycbp2, Mylpf, Mynn, Myo18a, Myo19, N4bp1, Naa20, Naa30, Nacc2, Nat2, Nat8f6, Ncoa3, Nde1, Neb, Nfat5, Nfia, Niban3, Nipal3, Nlrc3, Nmral1, Nos1ap, Nrxn1, Nsmf, Obp1a, Obp2b, Ogfr, Orm3, Osbpl5, P2rx7, Pag1, Parg, Patj, Patz1, Pbx3, Pced1b, Pcgf1, Pcid2, Pcp4l1, Pde4c, Pde8a, Per1, Pfkfb1, Pfkfb3 (PMID 35832492)
- Pgbd1, Phf10, Phkg2, Phtf2, Pias3, Pigb, Pigr, Pik3r6, Pilra, Pklr, Pla1a, Plcb4, Pld2, Plekhg2, Pls1, Plscr2, Pml, Pofut3, Polb, Polk, Polr1a, Polr3k, Pou2f2, Ppih, Ppp1r10, Ppp1r1b, Ppp1r37, Ppp1r3c, Ppp2r5c, Ppp4r3b, Prdm11, Prdm2, Prkab2, Prkd3, Prkn, Prodh, Proser1, Prr12, Prr14, Prr16, Prss1, Psmc3ip, Pxdn, Rab2b, Rab3a, Rab4b, Rac2, Rad50, Rapgef3, Rapgef6, Rbbp5, Rbm27, Rbp7, Rdh5, Rec114, Relb, Ren1, Rflnb, Rgs3, Rhobtb1, Rhox5, Rif1, Rinl, Rmdn2, Rnf148, Rnf214, Rnf39, Rpl9-ps1, Rpp14, Rraga, Cplane2, Saa3, Sbf2, Scamp2, Sds, Selenbp2, Serpina11, Serpina3k, Serpina3m, Serpina4-ps1, Serpina9, Sf1, Sfxn2, Sh2d3c, Sh3glb1, Shc1, Shroom3, Siae, Slc13a2, Slc14a1, Slc1a2, Slc22a26, Slc22a28, Slc22a7, Slc29a1, Slc2a6, Slc37a4, Slc43a1, Slc46a3, Slc6a7, Slc7a7, Slf1, Slu7, Smarcc2, Smim22, Smpd1, Sned1, Sntg1, Snx12, Snx29, Socs5, Sorbs3, Spag8, Spata6, Spint1, Spred2, Spry4, St14, St6galnac3, St6galnac4, Stard4, Stk11ip, Stra6l, Sult1a1, Sult1c2, Sult1e1, Sult3a1, Sult5a1, Suz12, Syncrip, Syne2, Syne4, Synm, Sytl1, Tarbp1, Tat, Tbc1d14, Tbc1d22b, Tbc1d8b, Tent5c, Tgfb1, Thg1l, Thsd4, Tk1, Tle2, Tlr8, Tmem237, Tmem65, Tmem67, Tmprss4 (PMID 35832492)
- Tnfaip2, Tnfaip8l1, Tnfsfm13, Tnnt2, Tspyl3, Ttc39c, Ubash3b, Ube2ql1, Ubqln2, Ubqln4, Ugt1a10, Ugt1a2, Ugt2b38, Upp2, Urad, Usp12, Usp19, Usp20, Usp8, Utp11, Vmn2r38, Vps26b, Vsig2, Washc5, Wdr91, Wfdc2, Wnt5b, Xdh, Xpo6, Xrcc3, Ypel3, Zbtb12, Zbtb2, Zbtb48, Zbtb5, Zc3h6, Zdhhc3, Zfand4, Zfp108, Zfp141, Zfp157, Zfp169, Zfp212, Zfp324, Zfp398, Zfp472, Zfp513, Zfp595, Zfp606, Zfp629, Zfp672, Zfp709, Zfp93, Zfp964, Zfp965, Zfp994, Zmiz1, Zxdc (PMID 35832492)
- Adgrv1, Arl4d, Bcl6, Cadm4, Ces1b, Ces1c, Col27a1, Cyp2b10, Cyp2c29, Cyp2c37, Cyp2c50, Cyp2c54, Cyp39a1, Gask1a, H2-T13, H2-T23, Hsd3b2, Mug2, Mup21, Mup3, Nhlh2, Nr4a1, Obp2a, Ppp1r3b, Ptgds, Rgs16, Sdr9c7, Serpina12, Slc25a25, Socs2 (PMID 27553808)
- Apoa1, Apoa5, Apoc3 (PMID 40216583)
- F11 (PMID 36436258)
- Slco1a4 (PMID 39778857)

The compound results in increased expression of mRNA:
- Abcb4, Abcg2, Abhd4, Abhd6, Abraxas1, Acaa1a, Acaa1b, Acot3, Adam11, Akr1c18, Anxa13, Aqp7, Arsa, Bckdk, Bmp8b, Brd3os, Btbd8, Capg, Ca13, Golm2, Cbfa2t3, Cbr1, Ccdc141, Ccl24, Ccna2, Ccnd1, Cd22, Cdc20, Cdc42ep5, Cdipt, Cdk1, Cep70, Chrna2, Cmc2, Col4a1, Col4a2, Cpt1b, Crat, Csad, Ctse, Cyp2a22, Cyp2b13, Cyp2b9, Cyp4a10, Cyp4a12a, Cyp4a12b, Ddhd2, Ech1, Eci1, Endod1, Esm1, Fabp3, Fabp5, Fam131c, Timcc, Ciao2b, Fbp2, Fitm1, Flot2, G0s2, Gadd45b, Gale, Gbp11, Ggct, Gins2, Gnai1, Gpr183, Gpr39, Hacd3, Hilpda, Hmmr, Hsdl2, Hspb1, Ifi47, Ifit2, Ift57, Ighg2c, Igkv12-89, Igkv4-86, Impa2, Kif1a, Kif20a, Kirrel1, Lmnb1, Lpl, Lysmd2, Map4k4, Mcmbp, Me1, Mettl27, Mfge8, Mgll, Mid1, Mmp12, Mrpl40, Mtrf1, Mup3, Nat1, Nceh1, Nol3, Nt5dc2, Or10al7, Osbpl3, Pak1, Peg3, Pex11a, Pex13, Pla2g6, Plbd1, Plcd1, Plin2, Plk4, Pole, Pot1a, Pramel12, Proca1, Prxl2a, Psmc3ip, Ptp4a3, Pygo1, Rab30, Rad51b, Raet1d, Rb1, Rims2, Riok1, Rit1, Rnf145, Rragd, Rtn4, Scd2, Scube1, Sema4c, Serinc2, Serpina3f, Serpina3g, Serpina7, Sfxn5, Shkbp1, Slc16a13, Slc22a5, Slc25a10, Slc25a4, Slc39a5, Smox, Snrnp25, Socs2, Spc24, Spon2, Sptlc3 (PMID 35832492)
- Srxn1, Dennd2b, Tchh, Ten1, Tenm3, Tlcd5, Tmem169, Tnik, Tnip1, Tspan6, Tubb2a, Tubb6, Tyw3, Ube2l6, Uck1, Ucp3, Vnn1, Wdr44, Zfp446, Zfp639, Zfp69, Zfp874a, Zmynd8, Znhit2, Zwilch (PMID 35832492)
- Abcc4, Acot1, Acot2, Acot6, Acox1, Adra2a, Aldh3a2, Aqp3, Atp10d, Bhlhb9, Cd36, Cidec, Clstn3, Cox6b2, Csf2rb, Cyfip2, Cyp4a14, Cyp4a31, Cyp4a32, Dab1, Defb1, Dgkh, Ehd4, Ehhadh, Enc1, Eps8, Fabp4, Sack1f, Fzd6, Gal3st1, Golm2, Gucy2c, Hao2, Hsd17b11, Id1, Il1rn, Krt23, Lbh, Lepr, Lpar3, Ly6d, Med12l, Miga1, Mlkl, Mogat1, Mtnr1a, Myo15b, Npnt, Nrp2, P2ry14, Pctp, Pdk4, Pknox2, Pltp, Pmm1, Prex2, Prrg4, Retsat, Rfx4, Scd1, Serpine1, Slc27a1, Slc35f2, Slc6a4, St6galnac2, Synpo, Trpm4, Ucp2, Unc79, Vldlr, Zfp810, Zkscan7 (PMID 27553808)
- Abcd3, Acsl1, Aig1, Anxa2, Aspm, Birc5, Bub1b, Cdca3, Cdca8, Cdkn3, Cenpf, Cenpm, Decr1, Decr2, Dlgap5, Dtl, Fads2, Foxm1, Hadha, Hadhb, Hmgcs2, Hsdl1, Kif11, Mcm10, Nusap1, Pbk, Pclaf, Plk1, Prc1, Pttg1, Rad51, Rrm2, Slc25a20, Tnfrsf12a, Top2a (PMID 40216583)
- Acadl, Acadm, Acot4, Ascl3, Cpt2, Cyp27a1, Cyp8b1, Dbi, Fabp1, Ppara, Pparg (PMID 39778857)
- Il1b, Myd88, Rela, Tlr4, Tnf, Traf6 (PMID 35066053)
- Aco2 (PMID 36436258)
- Fgf21 (PMID 36115532)

The compound affects the expression of mRNA:
- Acaa1a, Acadl, Acadm, Acox1, Acsl1, Apoa1, Apoa5, Apoc2, Cd36, CYP4A22, Dbi, Ehhadh, Fabp1, Fads2, Me1, Pck1, Rxra, Scp2, Slc27a1, Slc27a4, Slc27a5 (PMID 32138627)

The compound results in increased expression of protein:
- Bax, Becn1, Il1b, Myd88, Rela, Sqstm1, Tlr4, Tnf, Traf6, Ulk1 (PMID 35066053)
- Casp3 (PMID 32138627)

The compound results in decreased expression of protein:
- Bcl2, Cldn5, Ocln, Tjp1 (PMID 35066053)

The compound results in increased cleavage of protein:
- Casp3, Parp1 (PMID 35066053)

The compound results in decreased phosphorylation of protein:
- Mtor (PMID 35066053)

Interactions in context:
- PPARA gene mutant form inhibits the reaction [the compound results in increased expression of ABCD3 mRNA] (PMID 40216583)
- PPARA gene mutant form inhibits the reaction [the compound results in increased expression of ACADL mRNA] (PMID 40216583)
- PPARA gene mutant form inhibits the reaction [the compound results in increased expression of ACADM mRNA] (PMID 40216583)
- [perfluorooctanoic acid co-treated with perfluorooctane sulfonic acid co-treated with perfluoro-n-nonanoic acid co-treated with perfluorohexanesulfonic acid co-treated with the compound] results in decreased expression of ACE2 mRNA (PMID 36270329)
- PPARA gene mutant form inhibits the reaction [the compound results in increased expression of ACO2 mRNA] (PMID 40216583)
- PPARA gene mutant form inhibits the reaction [the compound results in increased expression of ACOT1 mRNA] (PMID 40216583)
- PPARA gene mutant form inhibits the reaction [the compound results in increased expression of ACOT2 mRNA] (PMID 40216583)
- PPARA gene mutant form inhibits the reaction [the compound results in increased expression of ACOT3 mRNA] (PMID 40216583)
- PPARA gene mutant form inhibits the reaction [the compound results in increased expression of ACOT4 mRNA] (PMID 40216583)
- PPARA gene mutant form inhibits the reaction [the compound results in increased expression of ACOX1 mRNA] (PMID 40216583)
- PPARA gene mutant form inhibits the reaction [the compound results in increased expression of ACSL1 mRNA] (PMID 40216583)
- [perfluorooctane sulfonic acid co-treated with perfluorooctanoic acid co-treated with perfluoro-n-nonanoic acid co-treated with perfluorohexanesulfonic acid co-treated with the compound] results in increased expression of ADIPOQ mRNA (PMID 39111555)
- PPARA gene mutant form inhibits the reaction [the compound results in increased expression of AIG1 mRNA] (PMID 40216583)
- [perfluorooctanoic acid co-treated with perfluorooctane sulfonic acid co-treated with perfluoro-n-nonanoic acid co-treated with perfluorohexanesulfonic acid co-treated with the compound] results in decreased expression of ALAS2 mRNA (PMID 36270329)
- [perfluorooctanoic acid co-treated with perfluorooctane sulfonic acid co-treated with perfluoro-n-nonanoic acid co-treated with perfluorohexanesulfonic acid co-treated with the compound] results in decreased expression of ANPEP mRNA (PMID 36270329)
- PPARA gene mutant form inhibits the reaction [the compound results in increased expression of ANXA2 mRNA] (PMID 40216583)
- PPARA gene mutant form inhibits the reaction [the compound results in decreased expression of APOA1 mRNA] (PMID 40216583)
- PPARA gene mutant form inhibits the reaction [the compound results in decreased expression of APOA5 mRNA] (PMID 40216583)
- PPARA gene mutant form inhibits the reaction [the compound results in decreased expression of APOC3 mRNA] (PMID 40216583)
- PPARA gene mutant form inhibits the reaction [the compound results in increased expression of ASPM mRNA] (PMID 40216583)
- PPARA gene mutant form inhibits the reaction [the compound results in increased expression of BIRC5 mRNA] (PMID 40216583)
- PPARA gene mutant form inhibits the reaction [the compound results in increased expression of BUB1B mRNA] (PMID 40216583)
- PPARA gene mutant form inhibits the reaction [the compound results in increased expression of CD36 mRNA] (PMID 40216583)
- PPARA gene mutant form inhibits the reaction [the compound results in increased expression of CDC20 mRNA] (PMID 40216583)
- PPARA gene mutant form inhibits the reaction [the compound results in increased expression of CDCA3 mRNA] (PMID 40216583)
- PPARA gene mutant form inhibits the reaction [the compound results in increased expression of CDCA8 mRNA] (PMID 40216583)
- PPARA gene mutant form inhibits the reaction [the compound results in increased expression of CDK1 mRNA] (PMID 40216583)
- PPARA gene mutant form inhibits the reaction [the compound results in increased expression of CDKN3 mRNA] (PMID 40216583)
- PPARA gene mutant form inhibits the reaction [the compound results in increased expression of CENPF mRNA] (PMID 40216583)
- PPARA gene mutant form inhibits the reaction [the compound results in increased expression of CENPM mRNA] (PMID 40216583)
- [perfluorooctanoic acid co-treated with perfluorooctane sulfonic acid co-treated with perfluoro-n-nonanoic acid co-treated with perfluorohexanesulfonic acid co-treated with the compound] results in decreased expression of COL14A1 mRNA (PMID 36270329)
- [perfluorooctanoic acid co-treated with perfluorooctane sulfonic acid co-treated with the compound co-treated with perfluorobutanesulfonic acid] results in increased expression of COL1A1 mRNA (PMID 39141488)
- [perfluorooctanoic acid co-treated with perfluorooctane sulfonic acid co-treated with the compound co-treated with perfluorobutanesulfonic acid] results in increased expression of COL4A1 mRNA (PMID 39141488)
- PPARA gene mutant form inhibits the reaction [the compound results in increased expression of CPT1B mRNA] (PMID 40216583)
- PPARA gene mutant form inhibits the reaction [the compound results in increased expression of CPT2 mRNA] (PMID 40216583)
- PPARA gene mutant form inhibits the reaction [the compound results in increased expression of CRAT mRNA] (PMID 40216583)
- [perfluorooctanoic acid co-treated with perfluorooctane sulfonic acid co-treated with the compound co-treated with perfluorobutanesulfonic acid] results in increased expression of CTGF mRNA (PMID 39141488)
- [perfluorooctanoic acid co-treated with perfluorooctane sulfonic acid co-treated with the compound co-treated with perfluorobutanesulfonic acid] results in increased expression of CTGF protein (PMID 39141488)
- [perfluorooctanoic acid co-treated with perfluorooctane sulfonic acid co-treated with the compound co-treated with perfluorobutanesulfonic acid] results in increased expression of CYP11A1 mRNA (PMID 39141488)
- [perfluorooctanoic acid co-treated with perfluorooctane sulfonic acid co-treated with the compound co-treated with perfluorobutanesulfonic acid] results in increased expression of CYP17A1 mRNA (PMID 39141488)
- [perfluorooctanoic acid co-treated with perfluorooctane sulfonic acid co-treated with the compound co-treated with perfluorobutanesulfonic acid] results in increased expression of CYP17A1 protein (PMID 39141488)
- [perfluorooctanoic acid co-treated with perfluorooctane sulfonic acid co-treated with the compound co-treated with perfluorobutanesulfonic acid] results in increased expression of CYP19A1 mRNA (PMID 39141488)
- [perfluorooctanoic acid co-treated with perfluorooctane sulfonic acid co-treated with the compound co-treated with perfluorobutanesulfonic acid] results in increased expression of CYP19A1 protein (PMID 39141488)
- PPARA gene mutant form inhibits the reaction [the compound results in increased expression of CYP27A1 mRNA] (PMID 40216583)
- [perfluorooctanoic acid co-treated with perfluorooctane sulfonic acid co-treated with the compound co-treated with perfluorobutanesulfonic acid] results in increased expression of CYR61 mRNA (PMID 39141488)
- PPARA gene mutant form inhibits the reaction [the compound results in increased expression of DECR1 mRNA] (PMID 40216583)
- PPARA gene mutant form inhibits the reaction [the compound results in increased expression of DECR2 mRNA] (PMID 40216583)
- PPARA gene mutant form inhibits the reaction [the compound results in increased expression of DLGAP5 mRNA] (PMID 40216583)
- [perfluorooctanoic acid co-treated with perfluorooctane sulfonic acid co-treated with perfluoro-n-nonanoic acid co-treated with perfluorohexanesulfonic acid co-treated with the compound] affects the expression of DPP4 mRNA (PMID 36270329)
- PPARA gene mutant form inhibits the reaction [the compound results in increased expression of DTL mRNA] (PMID 40216583)
- PPARA gene mutant form inhibits the reaction [the compound results in increased expression of ECH1 mRNA] (PMID 40216583)
- PPARA gene mutant form inhibits the reaction [the compound results in increased expression of ECI1 mRNA] (PMID 40216583)
- PPARA gene mutant form inhibits the reaction [the compound results in increased expression of EHHADH mRNA] (PMID 40216583)
- [perfluorooctanoic acid co-treated with perfluorooctane sulfonic acid co-treated with perfluoro-n-nonanoic acid co-treated with perfluorohexanesulfonic acid co-treated with the compound] results in decreased expression of ENPEP mRNA (PMID 36270329)
- PPARA gene mutant form inhibits the reaction [the compound results in increased expression of FABP1 mRNA] (PMID 40216583)
- PPARA gene mutant form inhibits the reaction [the compound results in increased expression of FABP3 mRNA] (PMID 40216583)
- [perfluorooctane sulfonic acid co-treated with perfluorooctanoic acid co-treated with perfluoro-n-nonanoic acid co-treated with perfluorohexanesulfonic acid co-treated with the compound] results in increased expression of FABP4 mRNA (PMID 39111555)
- PPARA gene mutant form inhibits the reaction [the compound results in increased expression of FABP4 mRNA] (PMID 40216583)
- PPARA gene mutant form inhibits the reaction [the compound results in increased expression of FADS2 mRNA] (PMID 40216583)
- [perfluorooctanoic acid co-treated with perfluorooctane sulfonic acid co-treated with perfluoro-n-nonanoic acid co-treated with perfluorohexanesulfonic acid co-treated with the compound] results in decreased expression of FECH mRNA (PMID 36270329)
- PPARA gene mutant form inhibits the reaction [the compound results in increased expression of FOXM1 mRNA] (PMID 40216583)
- PPARA gene mutant form inhibits the reaction [the compound results in increased expression of GPNMB mRNA] (PMID 40216583)
- PPARA gene mutant form inhibits the reaction [the compound results in increased expression of HADHA mRNA] (PMID 40216583)
- PPARA gene mutant form inhibits the reaction [the compound results in increased expression of HADHB mRNA] (PMID 40216583)
- [perfluorooctanoic acid co-treated with perfluorooctane sulfonic acid co-treated with perfluoro-n-nonanoic acid co-treated with perfluorohexanesulfonic acid co-treated with the compound] results in decreased expression of HBB-B1 mRNA (PMID 36270329)
- [perfluorooctanoic acid co-treated with perfluorooctane sulfonic acid co-treated with the compound co-treated with perfluorobutanesulfonic acid] results in increased expression of HMGCR mRNA (PMID 39141488)
- PPARA gene mutant form inhibits the reaction [the compound results in increased expression of HMGCS2 mRNA] (PMID 40216583)
- [perfluorooctanoic acid co-treated with perfluorooctane sulfonic acid co-treated with the compound co-treated with perfluorobutanesulfonic acid] results in increased expression of HSD17B1 mRNA (PMID 39141488)
- [perfluorooctanoic acid co-treated with perfluorooctane sulfonic acid co-treated with the compound co-treated with perfluorobutanesulfonic acid] results in increased expression of HSD3B1 mRNA (PMID 39141488)
- PPARA gene mutant form inhibits the reaction [the compound results in increased expression of HSDL1 mRNA] (PMID 40216583)
- [perfluorooctanoic acid co-treated with perfluorooctane sulfonic acid co-treated with perfluoro-n-nonanoic acid co-treated with perfluorohexanesulfonic acid co-treated with the compound] results in decreased abundance of IFNG protein (PMID 36270329)
- [perfluorooctanoic acid co-treated with perfluorooctane sulfonic acid co-treated with perfluoro-n-nonanoic acid co-treated with perfluorohexanesulfonic acid co-treated with the compound] results in increased abundance of IL6 protein (PMID 36270329)
- PPARA gene mutant form inhibits the reaction [the compound results in increased expression of KIF11 mRNA] (PMID 40216583)
- PPARA gene mutant form inhibits the reaction [the compound results in increased expression of KIF20A mRNA] (PMID 40216583)
- [perfluorooctanoic acid co-treated with perfluorooctane sulfonic acid co-treated with the compound co-treated with perfluorobutanesulfonic acid] results in decreased phosphorylation of LATS1 protein (PMID 39141488)
- [perfluorooctanoic acid co-treated with perfluorooctane sulfonic acid co-treated with the compound co-treated with perfluorobutanesulfonic acid] results in increased expression of LATS1 mRNA (PMID 39141488)
- [perfluorooctanoic acid co-treated with perfluorooctane sulfonic acid co-treated with the compound co-treated with perfluorobutanesulfonic acid] results in increased expression of LATS1 protein (PMID 39141488)
- [perfluorooctanoic acid co-treated with perfluorooctane sulfonic acid co-treated with the compound co-treated with perfluorobutanesulfonic acid] results in increased expression of LATS2 mRNA (PMID 39141488)
- [perfluorooctanoic acid co-treated with perfluorooctane sulfonic acid co-treated with the compound co-treated with perfluorobutanesulfonic acid] results in decreased secretion of LHB protein (PMID 39141488)
- [perfluorooctanoic acid co-treated with perfluorooctane sulfonic acid co-treated with the compound co-treated with perfluorobutanesulfonic acid] results in increased secretion of LHB protein (PMID 39141488)
- PPARA gene mutant form inhibits the reaction [the compound results in increased expression of LPL mRNA] (PMID 40216583)
- PPARA gene mutant form inhibits the reaction [the compound results in increased expression of MCM10 mRNA] (PMID 40216583)
- PPARA gene mutant form inhibits the reaction [the compound results in increased expression of ME1 mRNA] (PMID 40216583)
- PPARA gene mutant form inhibits the reaction [the compound results in increased expression of NUSAP1 mRNA] (PMID 40216583)
- PPARA gene mutant form inhibits the reaction [the compound results in increased expression of PBK mRNA] (PMID 40216583)
- PPARA gene mutant form inhibits the reaction [the compound results in increased expression of PCLAF mRNA] (PMID 40216583)
- PPARA gene mutant form inhibits the reaction [the compound results in increased expression of PEX11A mRNA] (PMID 40216583)
- PPARA gene mutant form inhibits the reaction [the compound results in increased expression of PLK1 mRNA] (PMID 40216583)
- PPARA gene mutant form inhibits the reaction [the compound results in increased expression of PLTP mRNA] (PMID 40216583)
- PPARA gene mutant form inhibits the reaction [the compound results in decreased expression of TK1 mRNA] (PMID 40216583)
- PPARA gene mutant form inhibits the reaction [the compound results in increased expression of PRC1 mRNA] (PMID 40216583)
- PPARA gene mutant form inhibits the reaction [the compound results in increased expression of PTTG1 mRNA] (PMID 40216583)
- PPARA gene mutant form inhibits the reaction [the compound results in increased expression of RAD51 mRNA] (PMID 40216583)
- PPARA gene mutant form inhibits the reaction [the compound results in increased expression of RRM2 mRNA] (PMID 40216583)
- PPARA gene mutant form inhibits the reaction [the compound results in increased expression of SCD1 mRNA] (PMID 40216583)
- PPARA gene mutant form inhibits the reaction [the compound results in increased expression of SLC25A20 mRNA] (PMID 40216583)
- PPARA gene mutant form inhibits the reaction [the compound results in increased expression of TNFRSF12A mRNA] (PMID 40216583)
- PPARA gene mutant form inhibits the reaction [the compound results in increased expression of TOP2A mRNA] (PMID 40216583)
- PPARA gene mutant form inhibits the reaction [the compound results in increased expression of UCP2 mRNA] (PMID 40216583)
- PPARA gene mutant form inhibits the reaction [the compound results in increased expression of VNN1 mRNA] (PMID 40216583)
- PPARA results in increased susceptibility to the compound (PMID 40216583)
- [perfluorooctane sulfonic acid co-treated with perfluorooctanoic acid co-treated with perfluoro-n-nonanoic acid co-treated with perfluorohexanesulfonic acid co-treated with the compound] results in increased expression of PPARG mRNA (PMID 39111555)
- [perfluorooctanoic acid co-treated with perfluorooctane sulfonic acid co-treated with the compound co-treated with perfluorobutanesulfonic acid] results in increased expression of SCARB1 mRNA (PMID 39141488)
- [perfluorooctanoic acid co-treated with perfluorooctane sulfonic acid co-treated with the compound co-treated with perfluorobutanesulfonic acid] results in increased expression of SREBF1 mRNA (PMID 39141488)
- [perfluorooctanoic acid co-treated with perfluorooctane sulfonic acid co-treated with perfluoro-n-nonanoic acid co-treated with perfluorohexanesulfonic acid co-treated with the compound] affects the expression of TMPRSS2 mRNA (PMID 36270329)
- [perfluorooctanoic acid co-treated with perfluorooctane sulfonic acid co-treated with the compound co-treated with perfluorobutanesulfonic acid] results in increased expression of YAP1 mRNA (PMID 39141488)
- [perfluorooctanoic acid co-treated with perfluorooctane sulfonic acid co-treated with the compound co-treated with perfluorobutanesulfonic acid] results in increased expression of YAP1 protein (PMID 39141488)

Effects on cell and tissue processes:
- the compound results in increased activation of cysteine-type endopeptidase activity involved in apoptotic process, in Liver (PMID 32138627)
- the compound affects bile acid metabolic process, in Liver (PMID 36436258)
- the compound affects embryonic liver development, in Liver (PMID 36436258)
- the compound affects embryonic placenta development, in Embryo, Mammalian, Placenta (PMID 32074459)
- the compound promotes the reaction [Rosiglitazone promotes the reaction [[1-Methyl-3-isobutylxanthine co-treated with INS1 protein co-treated with Dexamethasone] results in increased fat cell differentiation]], in 3T3-L1 Cells (PMID 34800597)
- the compound results in increased fat cell differentiation, in Bone Marrow, Mesoderm, Cells (PMID 39111555)
- [perfluorooctane sulfonic acid co-treated with perfluorooctanoic acid co-treated with perfluoro-n-nonanoic acid co-treated with perfluorohexanesulfonic acid co-treated with the compound] results in increased fat cell differentiation, in Bone Marrow, Mesoderm, Cells (PMID 39111555)
- [perfluorooctane sulfonic acid co-treated with perfluorooctanoic acid co-treated with perfluoro-n-nonanoic acid co-treated with perfluorohexanesulfonic acid co-treated with the compound] results in increased fat cell differentiation, in Bone Marrow (PMID 39111555)
- the compound affects fatty acid metabolic process, in Liver (PMID 36436258)
- the compound results in increased leukocyte migration involved in inflammatory response, in Liver (PMID 35066053)
- the compound results in increased lipid droplet formation, in Hepatocytes (PMID 27553808)
- the compound results in increased lipopolysaccharide transport, in Serum (PMID 35066053)
- [[perfluorooctanoic acid co-treated with perfluorooctane sulfonic acid co-treated with the compound co-treated with perfluorobutanesulfonic acid] results in decreased luteinizing hormone secretion] which results in decreased secretion of LHB protein, in Serum (PMID 39141488)
- the compound results in increased negative regulation of adipose tissue development, in Adipose Tissue (PMID 36115532)
- the compound results in increased positive regulation of cell size, in Hepatocytes (PMID 27553808)
- [[perfluorooctanoic acid co-treated with perfluorooctane sulfonic acid co-treated with the compound co-treated with perfluorobutanesulfonic acid] results in increased positive regulation of tumor necrosis factor production] which results in increased secretion of LHB protein, in Serum (PMID 39141488)
- [perfluorooctanoic acid co-treated with perfluorooctane sulfonic acid co-treated with the compound co-treated with perfluorobutanesulfonic acid] results in decreased primary ovarian follicle growth, in Ovarian Follicle (PMID 39141488)
- [perfluorooctanoic acid co-treated with perfluorooctane sulfonic acid co-treated with the compound co-treated with perfluorobutanesulfonic acid] results in decreased proestrus, in Vagina (PMID 39141488)
- the compound affects regulation of adipose tissue development, in Liver (PMID 36436258)
- the compound results in increased regulation of gene expression, in Liver (PMID 40216583)
- PPARA gene mutant form affects the reaction [the compound results in increased regulation of gene expression], in Liver (PMID 40216583)
- the compound affects regulation of oxidative phosphorylation, in Liver (PMID 36436258)
- the compound affects triglyceride metabolic process, in Serum (PMID 32074459)
- [the compound affects triglyceride metabolic process] which results in decreased abundance of Triglycerides, in Serum (PMID 32074459)

Compound: ammonium 2,3,3,3-tetrafluoro-2-(heptafluoropropoxy)-propanoate (MeSH C000611729)
